A compound

Properties:
  Formula: C10H18O13P2R(R1)(C5H8O6PR)n

Reactions:
  m7G(5')pppR-mRNA + H2O <=> N7-Methylguanosine 5'-diphosphate + this compound (R10815, EC 3.6.1.62)
  5'-Triphospho-[mRNA] + H2O <=> this compound + Diphosphate (R10816, EC 3.6.1.-)

This compound is 5'-Phospho-[mRNA].
KEGG compound C20863
Also called: (5')pPur-mRNA

Comment:
  Generic compound in reaction hierarchy
  R1 = adenine or guanine base

Cross-references:
  PubChem: 254741329
